Relations of Homo sapiens DNAJC12 in Comparative Toxicogenomics Database, through Pathway Commons
Gene-to-gene relations here were derived automatically, often by joining two papers through a shared chemical. They need not mean that one gene acts on the other.

DNAJC12 has its expression controlled by EGF [PMID 24758408]; NOG [PMID 27188386]; PIK3CA [PMID 20453058].
DNAJC12 is affected by (-)-demecolcine [PMID 23649840]; 17beta-estradiol [PMID 19619570, 24758408, 32145629]; 2,3,7,8-tetrachlorodibenzodioxine [PMID 19619570, 21215274]; 2-methylcholine [PMID 21179406]; 3,3',4,4'-tetrachlorobiphenyl [PMID 20638727]; 5-aza-2'-deoxycytidine [PMID 19194470]; N(alpha)-methyl-L-tryptophan [PMID 31054353]; Tungsten carbide [PMID 18078969]; acrylamide [PMID 32763439]; afimoxifene [PMID 16849584]; all-trans-retinoic acid [PMID 21934132, 23724009, 33167477]; atazanavir sulfate [PMID 33819548]; benzo[a]pyrene [PMID 19770486, 21715664, 22228805, 22316170, 27901495, 34015484 and 1 more]; benzo[a]pyrene diol epoxide I [PMID 20018196]; cadmium dichloride [PMID 26472689]; caffeine [PMID 31195006]; carbamazepine [PMID 25979313]; chenodeoxycholic acid [PMID 33819548]; cobalt atom [PMID 18078969]; crocidolite asbestos [PMID 18687144]; cyclosporin A [PMID 20106945, 21632981, 25562108, 27989131, 33819548]; deoxycholic acid [PMID 33819548]; dorsomorphin [PMID 27188386]; doxorubicin [PMID 29803840]; glycochenodeoxycholic acid [PMID 33819548].
DNAJC12 is affected by glycocholic acid [PMID 33819548]; glycodeoxycholic acid [PMID 33819548]; lead(0) [PMID 28903495]; leflunomide [PMID 28988120]; methyl methanesulfonate [PMID 23649840]; methylmercury chloride [PMID 23179753, 27188386, 28001369]; nefazodone [PMID 33819548]; paracetamol [PMID 22230336]; phenobarbital [PMID 19159669]; quercetin [PMID 21632981]; sodium arsenite [PMID 28589171]; temozolomide [PMID 31758290]; torcetrapib [PMID 23228038]; trichostatin A [PMID 15901671, 24935251, 26272509, 27188386]; troglitazone [PMID 19140230]; tunicamycin [PMID 22378314]; valproic acid [PMID 15901671, 19136453, 21427059, 23179753, 24383497, 24935251 and 4 more]; vorinostat [PMID 26272509, 27188386].